3,4,3',4'-tetrachlorobiphenyl
Sus scrofa, Comparative Toxicogenomics Database, MeSH C028451

3,4,3',4'-tetrachlorobiphenyl results in increased expression of mRNA:
- SELE, SELP, VCAM1 (PMID 19608276)
- CCL2 (PMID 19265715)
- CYP1A1 (PMID 12970578)

3,4,3',4'-tetrachlorobiphenyl results in increased activity of protein:
- CYP1A1 (PMID 12970578)
- RELA (PMID 21130106)

3,4,3',4'-tetrachlorobiphenyl results in increased expression of protein:
- CYP1A1 (PMID 19608276)
- VCAM1 (PMID 20406653)

3,4,3',4'-tetrachlorobiphenyl results in increased phosphorylation of protein:
- MAPK1, MAPK3 (PMID 20406653)

3,4,3',4'-tetrachlorobiphenyl results in increased secretion of protein:
- CCL2 (PMID 19265715)

Interactions in context:
- 3,4,3',4'-tetrachlorobiphenyl affects the localization of and results in increased activity of AHR protein (PMID 12970578)
- [alpha-naphthoflavone co-treated with 3,4,3',4'-tetrachlorobiphenyl] results in increased activity of AHR protein (PMID 12970578)
- epigallocatechin gallate inhibits the reaction [3,4,3',4'-tetrachlorobiphenyl affects the localization of and results in increased activity of AHR protein] (PMID 12970578)
- epigallocatechin gallate inhibits the reaction [[alpha-naphthoflavone co-treated with 3,4,3',4'-tetrachlorobiphenyl] results in increased activity of AHR protein] (PMID 12970578)
- Quercetin inhibits the reaction [3,4,3',4'-tetrachlorobiphenyl affects the localization of and results in increased activity of AHR protein] (PMID 12970578)
- 3,4,3',4'-tetrachlorobiphenyl results in increased expression of and results in increased phosphorylation of CAV1 protein (PMID 19608276)
- CAV1 mutant form inhibits the reaction [3,4,3',4'-tetrachlorobiphenyl results in increased expression of VCAM1 protein] (PMID 20406653)
- Quercetin inhibits the reaction [3,4,3',4'-tetrachlorobiphenyl results in increased expression of and results in increased phosphorylation of CAV1 protein] (PMID 19608276)
- [2,2'-azobis(2-amidinopropane) results in increased oxidation of Docosahexaenoic Acids] inhibits the reaction [3,4,3',4'-tetrachlorobiphenyl results in increased expression of CCL2 mRNA] (PMID 21130106)
- [2,2'-azobis(2-amidinopropane) results in increased oxidation of Docosahexaenoic Acids] inhibits the reaction [3,4,3',4'-tetrachlorobiphenyl results in increased expression of CCL2 protein] (PMID 21130106)
- [2,2'-azobis(2-amidinopropane) results in increased oxidation of Eicosapentaenoic Acid] inhibits the reaction [3,4,3',4'-tetrachlorobiphenyl results in increased expression of CCL2 mRNA] (PMID 21130106)
- [2,2'-azobis(2-amidinopropane) results in increased oxidation of Eicosapentaenoic Acid] inhibits the reaction [3,4,3',4'-tetrachlorobiphenyl results in increased expression of CCL2 protein] (PMID 21130106)
- Acetylcysteine inhibits the reaction [3,4,3',4'-tetrachlorobiphenyl results in increased expression of CCL2 mRNA] (PMID 19265715)
- alpha-naphthoflavone inhibits the reaction [3,4,3',4'-tetrachlorobiphenyl results in increased expression of CCL2 mRNA] (PMID 19265715)
- pyrazolanthrone inhibits the reaction [3,4,3',4'-tetrachlorobiphenyl results in increased expression of CCL2 mRNA] (PMID 19265715)
- SB 203580 inhibits the reaction [3,4,3',4'-tetrachlorobiphenyl results in increased expression of CCL2 mRNA] (PMID 19265715)
- sodium borohydride inhibits the reaction [[2,2'-azobis(2-amidinopropane) results in increased oxidation of Docosahexaenoic Acids] inhibits the reaction [3,4,3',4'-tetrachlorobiphenyl results in increased expression of CCL2 mRNA]] (PMID 21130106)
- sulforaphane inhibits the reaction [3,4,3',4'-tetrachlorobiphenyl results in increased expression of CCL2 mRNA] (PMID 21130106)
- Tretinoin promotes the reaction [3,4,3',4'-tetrachlorobiphenyl results in increased expression of CCL2 protein] (PMID 21130106)
- alpha-naphthoflavone inhibits the reaction [3,4,3',4'-tetrachlorobiphenyl results in increased activity of CYP1A1 protein] (PMID 12970578)
- alpha-naphthoflavone inhibits the reaction [3,4,3',4'-tetrachlorobiphenyl results in increased expression of CYP1A1 mRNA] (PMID 12970578)
- epigallocatechin gallate inhibits the reaction [3,4,3',4'-tetrachlorobiphenyl results in increased activity of CYP1A1 protein] (PMID 12970578)
- epigallocatechin gallate inhibits the reaction [3,4,3',4'-tetrachlorobiphenyl results in increased expression of CYP1A1 mRNA] (PMID 12970578)
- Quercetin inhibits the reaction [3,4,3',4'-tetrachlorobiphenyl results in increased activity of CYP1A1 protein] (PMID 12970578)
- Quercetin inhibits the reaction [3,4,3',4'-tetrachlorobiphenyl results in increased expression of CYP1A1 mRNA] (PMID 12970578, 19608276)
- Quercetin inhibits the reaction [3,4,3',4'-tetrachlorobiphenyl results in increased expression of CYP1A1 protein] (PMID 19608276)
- 2-(2-amino-3-methoxyphenyl)-4H-1-benzopyran-4-one inhibits the reaction [3,4,3',4'-tetrachlorobiphenyl results in increased phosphorylation of MAPK1 protein] (PMID 20406653)
- 2-(2-amino-3-methoxyphenyl)-4H-1-benzopyran-4-one inhibits the reaction [3,4,3',4'-tetrachlorobiphenyl results in increased phosphorylation of MAPK3 protein] (PMID 20406653)
- [2,2'-azobis(2-amidinopropane) results in increased oxidation of Docosahexaenoic Acids] inhibits the reaction [3,4,3',4'-tetrachlorobiphenyl results in increased activity of RELA protein] (PMID 21130106)
- Quercetin inhibits the reaction [3,4,3',4'-tetrachlorobiphenyl results in increased expression of SELE mRNA] (PMID 19608276)
- Quercetin inhibits the reaction [3,4,3',4'-tetrachlorobiphenyl results in increased expression of SELP mRNA] (PMID 19608276)
- 2-(2-amino-3-methoxyphenyl)-4H-1-benzopyran-4-one inhibits the reaction [3,4,3',4'-tetrachlorobiphenyl results in increased expression of VCAM1 mRNA] (PMID 20406653)
- Quercetin inhibits the reaction [3,4,3',4'-tetrachlorobiphenyl results in increased expression of VCAM1 mRNA] (PMID 19608276)
